Model of somatic sex determination in C
Negative regulation of male development in Caenorhabditis elegans by a protein–protein interaction between TRA-2A and FEM-3. Arun Mehra, et al. Genes Dev. 1999 Jun 1;13(11):1453-1463. PMC316768, F1

Model of somatic sex determination in C. elegans. (A) Genetic hierarchy regulating somatic sex determination. (Barred lines) Negative interactions; (arrows) positive interactions. The X/A ratio controls both X chromosome dosage compensation and sex determination via xol-1 and the sdc genes. The regulatory pathway branches at the level of the sdc genes and only the branch that controls somatic sex determination is shown. In XX animals, tra-2 negatively regulates the fem genes, allowing tra-1 to promote female development. In XO animals, elevated her-1 activity inhibits tra-2 and permits the fem genes to bring about male development by negatively regulating tra-1. The fem genes have additional targets in the germ line, because they are required for spermatogenesis irrespective of the state of tra-1 (; ). (B) Molecular model of somatic sex determination. (Left) A high X/A ratio prevents HER-1 synthesis, allowing TRA-2A to inhibit the FEM proteins and TRA-1A to direct female somatic development. Whether the three FEM proteins form a complex is not known. (Right) A low X/A ratio results in the synthesis of HER-1, a small, secreted protein that inactivates the membrane protein TRA-2A, thereby releasing the FEM proteins from negative regulation. The FEM proteins then inhibit the activity of the sequence-specific DNA-binding protein, TRA-1A, by an unknown mechanism to cause male development.

Text mining of the figure suggests these Homo sapiens genes: SDC1, SDC2, SDC3, TRA2A
